T cell receptor signaling (PLC gamma, PKC, Ras and ERK cascade) ( CD4 T cell receptor signaling (ERK cascade) )

Organism: Homo sapiens
Source: INOH (Pathway Commons 12) P13

Evidence (PubMed): 15343367

Child pathways:
- Raf activation signaling (through Grb2 and Sos) ( CD4 T cell receptor signaling (ERK cascade) )
- Raf activation signaling (through RasGRP) ( CD4 T cell receptor signaling (ERK cascade) )
- ERK cascade ( CD4 T cell receptor signaling (ERK cascade) )
- Phospholipase C gamma signaling ( CD4 T cell receptor signaling (JNK cascade) )

Steps in order:

1. Binding
Reaction: TCR-CD3complex [integral component of plasma membrane] + CD4 [integral component of plasma membrane] + Antigen:MHC II complex [extracellular] => TCR:CD3:CD4:Antigen:MHCII [plasma membrane]
Where:
  TCR-CD3complex = complex of CD3 {form 1}, TCR {form 2}
  CD3 {form 1} = complex of CD3 zeta-zeta dimer {form 1}, CD3 gamma-epsilon dimer, CD3 delta-epsilon dimer, CD3 zeta-zeta dimer {form 1}, CD3 zeta-zeta dimer {form 1}, CD3 delta-epsilon dimer, CD3 delta-epsilon dimer, CD3 gamma-epsilon dimer, CD3 gamma-epsilon dimer
  CD3 zeta-zeta dimer {form 1} = complex of CD3 zeta, CD3 zeta
  CD3 zeta: any of CD247
  CD3 gamma-epsilon dimer = complex of CD3 gamma, CD3 epsilon
  CD3 gamma: any of CD3G
  CD3 epsilon: any of CD3E
  CD3 delta-epsilon dimer = complex of CD3 epsilon, CD3 delta
  CD3 delta: any of CD3D
  TCR {form 2} = complex of TCR beta, TCR beta, TCR alpha, TCR alpha, TCR beta, TCR alpha
  TCR beta: any of TRBV7-9, TRBV12-3, TRBC1
  TCR alpha: any of TRAV8-4, TRAV19, TRAV29DV5, TRAC
  CD4: any of CD4
  Antigen:MHC II complex = complex of MHC II, antigen (IMR_0000465)
  MHC II: any of HLA-DQA1, HLA-DQA2, HLA-DRA, HLA-DRB1, HLA-DQB2, HLA-DRB3, HLA-DQB1, HLA-DPA1, HLA-DRB4, HLA-DPB1
  TCR:CD3:CD4:Antigen:MHCII = complex of Antigen:MHC II complex, TCR-CD3complex, CD4
Evidence (PubMed): 15343367
Next: step 2

2. Phosphorylation reaction
Reaction: CD3 zeta [integral component of plasma membrane] + CD3 zeta [plasma membrane (integral to plasma membrane)] + CD3 zeta [integral component of plasma membrane] => CD3 zeta_pY {2 x phosphorylated} [integral component of plasma membrane] + CD3 zeta_pY {2 x phosphorylated} [integral component of plasma membrane] + CD3 zeta_pY {2 x phosphorylated} [plasma membrane (integral to plasma membrane)]
Catalyst: Lck_PY(autophosphorylation site) {phosphorylated} [plasma membrane (extrinsic to internal side of plasma membrane)]
Where:
  CD3 zeta_pY: any of CD247
  Lck_PY(autophosphorylation site): any of LCK
Evidence (PubMed): 12040176, 15343367
Next: step 3

3. Binding
Reaction: zap-70 [plasma membrane (extrinsic to internal side of plasma membrane)] + CD3 {form 1} [integral component of plasma membrane] => CD3:zap-70 [plasma membrane]
Where:
  zap-70: any of ZAP70
  CD3:zap-70 = complex of CD3 {form 1}, zap-70
Evidence (PubMed): 12040176, 15343367
Next: step 4

4. Phosphorylation reaction
Reaction: zap-70 => zap-70_pY {phosphorylated at 319}
Compartment: plasma membrane (extrinsic to internal side of plasma membrane)
Catalyst: Lck_PY(autophosphorylation site) {phosphorylated}
Where:
  zap-70_pY: any of ZAP70
Evidence (PubMed): 15343367, 10781399
Next: step 5

5. Phosphorylation reaction
Reaction: LAT [plasma membrane (integral to plasma membrane)] + Vav [plasma membrane (extrinsic to internal side of plasma membrane)] => LAT_pY {phosphorylated} [plasma membrane (integral to plasma membrane)] + Vav_pY {phosphorylated} [plasma membrane (extrinsic to internal side of plasma membrane)]
Catalyst: zap-70_pY {phosphorylated at 319} [plasma membrane (extrinsic to internal side of plasma membrane)]
Regulated by: zap-70_pY {phosphorylated at 319} [plasma membrane (extrinsic to internal side of plasma membrane)]
Where:
  LAT: any of LAT
  Vav: any of VAV1
  LAT_pY: any of LAT
  Vav_pY: any of VAV1
Evidence (PubMed): 15343367, 10395678, 11094261
Next: step 7, step 6

6. Binding
Reaction: Grb2 [extrinsic component of cytoplasmic side of plasma membrane] + LAT_pY {phosphorylated} [plasma membrane (integral to plasma membrane)] => LAT:Grb2 [plasma membrane]
Where:
  Grb2: family of Homo sapiens GRB2; Caenorhabditis elegans sem-5; Drosophila melanogaster drk; Mus musculus Grb2; Xenopus laevis grb2.L
  LAT:Grb2 = complex of LAT_pY {phosphorylated}, Grb2
Evidence (PubMed): 15220003

7. Binding
Reaction: LAT_pY {phosphorylated} [integral component of plasma membrane] + Phospholipase C gamma1 [plasma membrane (extrinsic to internal side of plasma membrane)] => Phospholipase C gamma:PKC [plasma membrane]
Where:
  Phospholipase C gamma1: any of PLCG1, PLCG2
  Phospholipase C gamma:PKC = complex of LAT_pY {phosphorylated}, Phospholipase C gamma1
Evidence (PubMed): 15343367, 11752630, 12040176

Genes (sub-pathways included) (50): ARAF, BRAF, CD247, CD3D, CD3E, CD3G, CD4, GRB2, HLA-DPA1, HLA-DPB1, HLA-DQA1, HLA-DQA2, HLA-DQB1, HLA-DQB2, HLA-DRA, HLA-DRB1, HLA-DRB3, HLA-DRB4, HRAS, IMR_0000465, ITK, ITPR1, ITPR3, KRAS, LAT, LCK, MAP2K1, MAP2K2, MAPK1, MAPK10, MAPK3, MAPK8, MAPK9, NRAS, PLCG1, PLCG2, PRKCQ, RAF1, RASGRP1, SOS1, SOS2, TRAC, TRAV19, TRAV29DV5, TRAV8-4, TRBC1, TRBV12-3, TRBV7-9, VAV1, ZAP70
Drosophila melanogaster genes: Dsor1, Raf, Ras85D, Sos, drk, rl
Mus musculus genes: Grb2
Caenorhabditis elegans genes: let-60, lin-45, mek-2, mpk-1, sem-5, sos-1
Xenopus laevis genes: grb2.L